PTPRN2: innate immunity interactions
Curated in InnateDB. Organism: Homo sapiens.

EGR1 interacts with PTPRN2 (physical association; PTPRN2 dna). chromatin immunoprecipitation assay, prostate cancer cell line, PMID 19032775